Reaction: NADP(+) (MNXM5) + 2 Reduced rubredoxin (MNXM739109) = NADPH (MNXM738702) + 2 Oxidized rubredoxin (MNXM739057)
Not balanced or not checked.
Compounds:
- NADP(+) (MNXM5; chebi:58349), C21H25N7O17P3, charge -3, SMILES NC(=O)C1=CC=C[N+]([C@@H]2O[C@H](COP(=O)([O-])OP(=O)([O-])OC[C@H]3O[C@@H](N4C=NC5=C4N=CN=C5N)[C@H](OP(=O)([O-])[O-])[C@@H]3O)[C@@H](O)[C@H]2O)=C1
- Reduced rubredoxin (MNXM739109; keggC:C00340)
- NADPH (MNXM738702; chebi:57783), C21H26N7O17P3, charge -4, SMILES NC(=O)C1=CN([C@@H]2O[C@H](COP(=O)([O-])OP(=O)([O-])OC[C@H]3O[C@@H](N4C=NC5=C4N=CN=C5N)[C@H](OP(=O)([O-])[O-])[C@@H]3O)[C@@H](O)[C@H]2O)C=CC1
- Oxidized rubredoxin (MNXM739057; keggC:C00435)

The same reaction in each source database:
- KEGG: 2 Reduced rubredoxin + NADP+ + H+ <=> 2 Oxidized rubredoxin + NADPH

Names: rubredoxin:NADP+ oxidoreductase; rubredoxin--NAD(P)(+) reductase
EC numbers: 1.18.1.4 (rubredoxin--NAD(P)(+) reductase)
Source identifiers: KEGG R02002
MetaNetX MNXR107271
